MNXR198169: xylitol:NAD oxidoreductase

Reaction: NADH + Lyxulose + H(+) = xylitol + NAD(+)
Mass and charge balanced.
Compounds:
- NADH (MNXM10; chebi:57945), C21H27N7O14P2, charge -2, SMILES NC(=O)C1=CN([C@@H]2O[C@H](COP(=O)([O-])OP(=O)([O-])OC[C@H]3O[C@@H](N4C=NC5=C4N=CN=C5N)[C@H](O)[C@@H]3O)[C@@H](O)[C@H]2O)C=CC1
- Lyxulose (MNXM1371094; chebi:165240), C5H10O5, charge 0, SMILES OCC1(O)OC[C@H](O)[C@H]1O
- H(+) (MNXM1; mnx:PROTON), H, charge 1, SMILES [H+]
- xylitol (MNXM737068; chebi:17151), C5H12O5, charge 0, SMILES OC[C@@H](O)[C@H](O)[C@@H](O)CO
- NAD(+) (MNXM8; chebi:57540), C21H26N7O14P2, charge -1, SMILES NC(=O)C1=CC=C[N+]([C@@H]2O[C@H](COP(=O)([O-])OP(=O)([O-])OC[C@H]3O[C@@H](N4C=NC5=C4N=CN=C5N)[C@H](O)[C@@H]3O)[C@@H](O)[C@H]2O)=C1
EC numbers: 1.1.1.15 (D-iditol 2-dehydrogenase)

The same reaction in each source database:
- KEGG R05831 (xylitol:NAD oxidoreductase): Xylitol + NAD+ <=> L-Xylulose + NADH + H+
- ModelSEED rxn04064 (xylitol:NAD oxidoreductase; D-xylitol 2-dehydrogenase; R05831): NAD + Xylitol = NADH + H+ + L-Lyxulose
